tert-butylphenyl diphenyl phosphate
Caenorhabditis elegans, Comparative Toxicogenomics Database, MeSH C046393

Effects on cell and tissue processes:
- tert-butylphenyl diphenyl phosphate results in decreased sexual reproduction (PMID 27566445)
